EC 2.7.11.31: [hydroxymethylglutaryl-CoA reductase (NADPH)] kinase (BRENDA) (part 1 of 9)

Protein in Rattus norvegicus: studied in [Ingebritsen 1981, Stapleton 1996, Beg 1978, Ingebritsen 1978, Beg 1982, Harwood 1984, Ferrer 1985, Ferrer 1987, Weekes 1993, Omkumar 1994, Henin 1996, Beg 1979, Weekes 1994, Beg 1984a, Hawley 1995, Hawley 1996, Woods 1996, Crute 1998, Stein 2000, Woods 2003, Samari 2005, Daval 2005, Mukhtar 2008, Borger 2008, Gybina 2008]; studied in [Witczak 2008, Hardie 2008, Ronnett 2008, Iseli 2008, Oakhill 2009, McBride 2009, Zou 2008, Li 2010, Chan 2008, Kola 2008, Chen 2009, Spasic 2009, Gao 2019, Moral-Sanz 2016, Hermann 2018]; Wistar [Carling 1991]; Sprague-Dawley [Ferrer 1984, Beg 1987, Park 2002, Muoio 1999, Musi 2001]; isozymes alpha1 and alpha2 [Crawford 2005]; male sprague-dawley rats [Garcia-Villafranca 2008, Kim 2008, Robertson 2008, Summermatter 2008, Vadasz 2008, Kelly 2009, Meares 2010]; Sprague-Dawley rats [McCrimmon 2008, Hegarty 2009]; male Wistar rats [Christ-Crain 2008]; Prkaa1 (P54645), Prkag1 (P80385), Prkab1 (P80386), Prkaa2 (Q09137) (Prkaa1 (P54645): alpha1 subunit; Prkag1 (P80385): gamma1 subunit; Prkab1 (P80386): beta1 subunit; Prkab1 (P80386): beta2 subunit; Prkaa2 (Q09137): alpha2 subunit) [Riek 2008]; male Sprague Dawley rats [Bendayan 2009]; Prkab1 (P80386), Prkab2 (Q9QZH4) (Prkab1 (P80386): subunit AMPKbeta-1; Prkab2 (Q9QZH4): subunit AMPKbeta-2) [Mobbs 2015]
Natural substrates and products in Rattus norvegicus: ATP + [hydroxymethylglutaryl-CoA reductase (NADPH)] -> ADP + [hydroxymethylglutaryl-CoA reductase (NADPH)] phosphate (inactivates EC 1.1.1.34 by phosphorylation) [Carling 1991, Beg 1978, Ingebritsen 1978, Beg 1982, Ferrer 1984, Harwood 1984, Ferrer 1985, Beg 1987, Ferrer 1987, Omkumar 1994]; ATP + [hydroxymethylglutaryl-CoA reductase (NADPH)] -> ADP + [hydroxymethylglutaryl-CoA reductase (NADPH)] phosphate [Stapleton 1996, Weekes 1993, Stein 2000]; ATP + [hydroxymethylglutaryl-CoA reductase (NADPH)] -> ADP + [hydroxymethylglutaryl-CoA reductase (NADPH)] phosphate (bicyclic phosphorylation system, enzyme is believed to be involved in protecting cells against ATP depletion due to environmental stress by inactivating several key biosynthetic enzymes) [Hawley 1995]; ATP + [hydroxymethylglutaryl-CoA reductase (NADPH)] -> ADP + [hydroxymethylglutaryl-CoA reductase (NADPH)] phosphate (activated AMPK acts to down-regulate ATP-consuming pathways such as fatty acid synthesis by phosphorylating and inactivating acetyl-CoA carboxylase and protein synthesis by promoting the phosphorylation of eukaryotic elongation factor-2, in heart AMPK activation stimulates glycolysis by increasing glucose uptake) [Woods 2003]; AMPK regulation, AMPK mediates the autophagy suppression of okadaic acid and other protein phosphatase-inhibitory toxins, overview [Samari 2005]; ATP + acetyl-CoA carboxylase 1 -> ADP + phosphorylated acetyl-CoA carboxylase 1 [Crawford 2005]; ATP + hormone-sensitive lipase -> ADP + phosphorylated hormone-sensitive lipase (HSL is a key enzyme in controlling lipolysis in adipocytes, phosphorylation at Ser565 by AMPK reduces its translocation toward lipid droplets) [Daval 2005]; mechanism of lipolytic enzyme activity modulation, regulation, overview [Daval 2005]; ATP + [glucose hexokinase regulatory protein] -> ADP + [glucose hexokinase regulatory protein] phosphate [Mukhtar 2008]; AMPK inhibits hepatioc lipogenesis through multisite control, involving inhibition of glucose hexokinase translocation with consequent inhibition of flux through glucose phosphorylation and glycolysis, overview [Mukhtar 2008]; AMP-activated protein kinase is essential for survival in chronic hypoxia [Borger 2008]; AMPK plays a central role in the regulation of lipid metabolism, AMPK activity may have an important role in the development of alcoholic fatty liver, AMPK activator AICAR strongly inhibits the activity of acetyl-CoA carboxylase in hepatocyte preparations in parallel to fatty acid synthesis, but cells from ethanol-fed rats show significantly lower sensitivity to inhibition by AICAR, overview [Garcia-Villafranca 2008]
Natural substrates and products in Rattus norvegicus: anti-obesity effects of Juniperus chinensis extract are associated with increased AMP-activated protein kinase expression and phosphorylation in the visceral adipose tissue, overview [Kim 2008]; ATP + [acetyl-CoA carboxylase] -> ADP + [acetyl-CoA carboxylase] phosphate (copper deficiency results in AMP-activated protein kinase activation and acetyl-CoA carboxylase phosphorylation in rat cerebellum, overview) [Gybina 2008]; AMPK is a cellular energy sensor that is activated during mitochondrial inhibition and shuts down biosynthetic processes to help conserve cellular ATP levels [Gybina 2008]; AMP-activated protein kinase acts as a master regulator of cellular metabolism in skeletal muscle, biochemical regulation of AMPK by AMP, protein phosphatases, and its three known upstream kinases, LKB1, Ca2+/calmodulin-dependent protein kinase kinase, CaMKK, and transforming growth factor-beta activated kinase 1, TAK1. Physiological regulation of cellular metabolism in skeletal muscle, concerning glucose metabolism, glycogen synthesis, protein metabolism and degradation, lipid metabolism and lipolysis, detailed overview [Witczak 2008]; key role for AMP-activated protein kinase in the ventromedial hypothalamus in regulating counterregulatory hormone responses to acute hypoglycemia [McCrimmon 2008]; ATP + [acetyl-CoA carboxylase] -> ADP + [acetyl-CoA carboxylase] phosphate (phosphorylation at Ser79) [Robertson 2008, Summermatter 2008]; hypoxic pulmonary vasoconstriction is precipitated, at least in part, by the inhibition of mitochondrial oxidative phosphorylation by hypoxia, an increase in the AMP/ATP ratio and consequent activation of AMP-activated protein kinase, mechanism, overview [Robertson 2008]; the thrifty metabolism that favors fat storage after caloric restriction involves AMPK activity, AMPK signaling is diminished during refeeding after caloric restriction rats. Isocaloric refeeding with a high-fat diet, which exacerbates the suppression of thermogenesis, results in further reduction and in impaired AMPK phosphorylation, overview [Summermatter 2008]; AMPK regulates the energy balance both at the cellular and whole body level, disorders of it are obesity, type 2 diabetes and the metabolic syndrome, overview. Activating mutations in AMPK can cause heart disease. AMPK is regulated by the AMP/ATP ratio and upstream kinases, e.g. CaMKKbeta and LBK1, overview. AMPK activation inhibits activation of the mammalian target-of-rapamycin pathway by the insulin/insulin-like growth factor-1 pathway, probably via phosphorylation of TSC2, an upstream regulator of mTOR [Hardie 2008]
Natural substrates and products in Rattus norvegicus: neuronal AMPK responds to cellular energy requirements as well as whole body energy demands, mechanism, in patholgical brain AMPK responds globally in the brain to energy challenge, while in healthy brain only to changes in energy balance/food/intake, increased AMPK activity leads to inhibition of energy-using processes and, during ischemia, can lead to complete energy failure and death by stroke, overview. AMPK mediates the physiological effects of C75, an alpha-methylene-gamma-butyrolactone beta-ketoacyl synthase inhibitor, brain injection of C75 increases ATP levels in neurons, glucose oxidation FAS activity, CPT-1 activity, food intake and body weight in rodents, detailed overview [Ronnett 2008]; cellular energy stress and other signals activate AMPK by various pathways, leading as a main consequence to compensatory measures that increase ATP generation and decrease ATP consumption [Riek 2008]; activation of AMPK leads to activation of PKC-zeta and promotes Na,K-ATPase endocytosis. AMPK mediates CO2-induced Na,K-ATPase endocytosis and alveolar epithelial dysfunction, which can be prevented with beta-adrenergic agonists and cAMP [Vadasz 2008]; ATP + recombinant human Kv1.5 channel -> ADP + phosphorylated recombinant human Kv1.5 channel [Moral-Sanz 2016]
Substrates and products in Rattus norvegicus: ATP + [hydroxymethylglutaryl-CoA reductase (NADPH)] -> ADP + [hydroxymethylglutaryl-CoA reductase (NADPH)] phosphate [Ingebritsen 1981, Carling 1991, Beg 1978, Ingebritsen 1978, Beg 1982, Ferrer 1984, Harwood 1984, Ferrer 1985, Beg 1987, Ferrer 1987, Omkumar 1994, Beg 1979, Weekes 1994, Beg 1984a, Hawley 1995, Hawley 1996, Woods 1996]; acetyl-CoA carboxylase kinase EC 2.7.1.128 and hydroxymethylglutaryl-CoA reductase kinase activity are catalyzed by the same enzyme [Carling 1991]; ATP + acetyl-CoA carboxylase -> ADP + [acetyl-CoA carboxylase] phosphate [Stapleton 1996, Park 2002]; ATP + adipose hormone-sensitive lipase -> ADP + [adipose hormone-sensitive lipase] phosphate [Stapleton 1996, Weekes 1993]; autophosphorylation in absence of substrate [Ferrer 1984, Beg 1987]; ATP + bovine serum albumin -> ADP + [bovine serum albumin] phosphate (fraction V) [Harwood 1984]; dATP + [hydroxymethylglutaryl-CoA reductase (NADPH)] -> dADP + [hydroxymethylglutaryl-CoA reductase (NADPH)] phosphate (phosphorylation at about 90% the rate of ATP) [Harwood 1984]; GTP + [hydroxymethylglutaryl-CoA reductase (NADPH)] -> GDP + [hydroxymethylglutaryl-CoA reductase (NADPH)] phosphate (phosphorylation at about 30% the rate of ATP) [Harwood 1984]; ITP + [hydroxymethylglutaryl-CoA reductase (NADPH)] -> IDP + [hydroxymethylglutaryl-CoA reductase (NADPH)] phosphate (phosphorylation at about 10% the rate of ATP) [Harwood 1984]; UTP + [hydroxymethylglutaryl-CoA reductase (NADPH)] -> UDP + [hydroxymethylglutaryl-CoA reductase (NADPH)] phosphate (phosphorylation at about 5% the rate of ATP) [Harwood 1984]; ATP + casein -> ADP + casein phosphate (relative kinase activity for low-MW kinase 8%, high MW-kinase 48%) [Beg 1987]; ATP + dephospho-alpha,beta-tubulin -> ADP + [alpha,beta-tubulin] phosphate (relative kinase activity high MW-kinase 15%) [Beg 1987]; ATP + glycogen synthase -> ADP + [glycogen synthase] phosphate (relative kinase activity for low-MW kinase 7%, high MW-kinase 87%) [Beg 1987]; ATP + heavy meromyosin -> ADP + [heavy meromyosin] phosphate (relative kinase activity for low-MW kinase 2%, high MW-kinase 100%) [Beg 1987]; ATP + histone H1 -> ADP + phosphohistone H1 [Beg 1987]; ATP + histone H1 (IIIS) -> ADP + [histone H1 (IIIS)] phosphate (histones are better substrates for high-MW kinase than hydroxymethylglutaryl-CoA reductase, relative kinase activity for low-MW kinase 275%, high MW-kinase 103%) [Beg 1987]; ATP + histone II-S -> ADP + [histone II-S] phosphate (relative kinase activity for low-MW kinase 38%, high MW-kinase 159%) [Beg 1987]
Substrates and products in Rattus norvegicus: ATP + histone VIIIS -> ADP + [histone VIIIS] phosphate (relative kinase activity for low-MW kinase 65%, high MW-kinase 141%) [Beg 1987]; ATP + MAP-2 -> ADP + MAP-2 phosphate (relative kinase activity for low-MW kinase 14%, high MW-kinase 566%) [Beg 1987]; ATP + myelin basic protein -> ADP + [myelin basic protein] phosphate (moderate substrate for low-MW kinase, better than hydroxymethylglutaryl-CoA reductase for high-MW kinase, relative kinase activity for low-MW kinase 36%, high MW-kinase 238%) [Beg 1987]; ATP + myosin mixed light chains -> ADP + [myosin mixed light chains] phosphate (relative kinase activity for low-MW kinase 4%, high MW-kinase 27%) [Beg 1987]; ATP + phosphorylase B -> ADP + [phosphorylase B] phosphate (relative kinase activity high MW-kinase 12%) [Beg 1987]; ATP + phosvitin -> ADP + phosvitin phosphate (relative kinase activity for low-MW kinase 2%, high MW-kinase 2%) [Beg 1987]; ATP + protamine -> ADP + protamine phosphate (relative kinase activity for low-MW kinase 24%, high MW-kinase 38%) [Beg 1987]; ATP + synapsin 1 -> ADP + [synapsin 1] phosphate (as good substrate as hydroxymethylglutaryl-CoA reductase, relative kinase activity for low-MW kinase 151%, high MW-kinase 103%) [Beg 1987]; incorporates 0.5 mol phosphate/mol MW 53000 enzyme substrate fragment, 2 mol phosphate/mol native enzyme substrate [Beg 1987]; CTP + [hydroxymethylglutaryl-CoA reductase (NADPH)] -> CDP + [hydroxymethylglutaryl-CoA reductase (NADPH)] phosphate [Ferrer 1987]; GTP + [hydroxymethylglutaryl-CoA reductase (NADPH)] -> GDP + [hydroxymethylglutaryl-CoA reductase (NADPH)] phosphate [Ferrer 1987]; ITP + [hydroxymethylglutaryl-CoA reductase (NADPH)] -> IDP + [hydroxymethylglutaryl-CoA reductase (NADPH)] phosphate [Ferrer 1987]; protein kinase C and Ca2+/calmodulin dependent reductase kinases are no substrates [Ferrer 1987]; UTP + [hydroxymethylglutaryl-CoA reductase (NADPH)] -> UDP + [hydroxymethylglutaryl-CoA reductase (NADPH)] phosphate [Ferrer 1987]; ATP + acetyl-CoA carboxylase -> ADP + [acetyl-CoA carboxylase] phosphate (substrate Rattus norvegicus hepatic acetyl-CoA carboxylase, enzyme phosphorylates Ser-residues 79, 1200 and 1215) [Weekes 1993]; ATP + rabbit muscle glycogen synthase -> ADP + [rabbit muscle glycogen synthase] phosphate (rabbit muscle glycogen synthase) [Weekes 1993]; ATP + [malonylCoAdecarboxylase] -> ADP + [malonylCoAdecarboxylase]phosphate [Park 2002]; ATP + [sn-glycerol-3-phosphate acyltransferase] -> ADP + [sn-glycerol-3-phosphate acyltransferase]phosphate [Park 2002, Muoio 1999]
Substrates and products in Rattus norvegicus: regulates triacylglycerolsynthesis and fatty acid oxidation in liver and muscle reciprocally [Muoio 1999]; ATP + histone 2A -> ? [Woods 2003]; ATP + acetyl-CoA carboxylase -> ADP + phosphorylated acetyl-CoA carboxylase (phosphorylation at Ser79) [Samari 2005]; ATP + HMRSAMSGLHLVKRR -> ADP + ? (acetyl-CoA carboxylase-derived synthetic peptide substrate) [Crawford 2005]; the enzyme is regulated by the nucleoside diphosphate kinase, complex formation in vivo, e.g. between isozyme alpha1 and NDPK-H1, inhibits the enzyme, overview [Crawford 2005]; ATP + hormone-sensitive lipase -> ADP + phosphorylated hormone-sensitive lipase [Daval 2005]; ATP + peptide SAMS -> ADP + phosphorylated peptide SAMS [Mukhtar 2008]; ATP + [glucose hexokinase regulatory protein] -> ADP + [glucose hexokinase regulatory protein] phosphate (phosphorylation by AMPK at a site in residues 474-487) [Mukhtar 2008]; ATP + [peptide QKFQRELSTKWVLN] -> ADP + [peptide QKFQRELSTKWVLN] phosphate (a peptide derived from glucose hexokinase regulatory protein, residues 474-487) [Mukhtar 2008]; ATP + [peptide SAMS] -> ADP + [peptide SAMS] phosphate [Mukhtar 2008]; ATP + [acetyl-CoA carboxylase] -> ADP + [acetyl-CoA carboxylase] phosphate (phosphorylation at Ser79) [Gybina 2008]; ATP + [peptide HMRSAMSGLHLVKRR] -> ADP + [peptide HMRSAMSGLHLVKRR] phosphate (i.e. SAMS peptide) [Riek 2008, Iseli 2008]; ATP + 3-hydroxy-3-methyl-glutaryl-CoA reductase -> ADP + [3-hydroxy-3-methyl-glutaryl-CoA reductase]phosphate [Zou 2008]; ATP + acetyl-CoA carboxylase -> ADP + [acetyl-CoA carboxylase]phosphate [Zou 2008, Chan 2008, Meares 2010, Kola 2008]; ATP + glycerophosphate acyltransferase -> ADP + [glycerophosphate acyltransferase]phosphate [Zou 2008]; AMPK promotes reactivation of mitochondrial aconitase [Meares 2010]; ATP + dephospho-beta-tubulin -> ADP + [beta-tubulin]phosphate [Spasic 2009]; ATP + protein GFAP -> ADP + [protein GFAP]phosphate [Spasic 2009]; ATP + protein NF-L -> ADP + [protein NF-L]phosphate [Spasic 2009]; ATP + HMRSAMSGLHLVKRR -> ADP + ? [Gao 2019]
Cofactors in Rattus norvegicus: Calmodulin (requirement, Ca2+/calmodulin dependent kinase, no phosphorylation of substrate observed in absence) [Beg 1987]; 2'-dAMP (activation, can replace AMP or ADP) [Ferrer 1987]; ATP [Samari 2005, Crawford 2005, Daval 2005, Mukhtar 2008, Borger 2008, Garcia-Villafranca 2008, Kim 2008, Gybina 2008, Witczak 2008, McCrimmon 2008, Robertson 2008, Summermatter 2008, Hardie 2008, Ronnett 2008, Riek 2008, Iseli 2008, Vadasz 2008]
Metals and ions in Rattus norvegicus: Mg2+ (requirement, actual substrate: MgATP2-) [Ingebritsen 1981, Ingebritsen 1978, Beg 1979, Weekes 1994, Beg 1984a]; Mg2+ [Ferrer 1984, Ferrer 1987, Mukhtar 2008, Borger 2008, Garcia-Villafranca 2008, Kim 2008, Gybina 2008, Witczak 2008, McCrimmon 2008, Robertson 2008, Summermatter 2008, Hardie 2008, Ronnett 2008, Riek 2008, Iseli 2008, Vadasz 2008]; Ca2+ [Beg 1987]; Ca2+ (increases in intracellular Ca2+ levels activate AMPK is via the activation of CaMKKs, mechanism, overview) [Witczak 2008]; Ca2+ (activation of AMPK is mediated by a CO2-triggered increase in intracellular Ca2+ concentration and Ca2+/calmodulin-dependent kinase kinase-beta, CaMKK-beta) [Vadasz 2008]; Mg2+ (5 mM used in assay conditions) [Gao 2019]
Activators (+) in Rattus norvegicus: no activation by cGMP [Ingebritsen 1981]; no activation by cAMP [Ingebritsen 1981, Beg 1979]; no activation by cIMP, cCMP [Ingebritsen 1981]; Reductase kinase kinase (activation, i.e. EC 2.7.1.110, in the presence of MgATP2-) [Ingebritsen 1981, Beg 1979, Weekes 1994, Beg 1984a]; 5'-AMP [Carling 1991, Stapleton 1996, Ferrer 1985, Ferrer 1987, Weekes 1993, Henin 1996, Park 2002, Hawley 1996, Woods 1996, Musi 2001, Woods 2003]; not activated by cAMP [Carling 1991, Harwood 1984]; Reductase kinase kinase (EC 2.7.1.110, activation in presence of MgATP2-) [Ingebritsen 1978]; ADP (requirement) [Harwood 1984]; alpha,beta-methylene-ADP (allosteric activator, can replace ADP, with 66% efficiency with bovine serum albumin as substrate) [Harwood 1984]; CDP (allosteric activator) [Harwood 1984, Ferrer 1987]; UDP (allosteric activator) [Harwood 1984, Ferrer 1987]; 2'-AMP [Ferrer 1985]; 3'-AMP [Ferrer 1985, Ferrer 1987]; ADP [Ferrer 1985, Ferrer 1987]; CMP [Ferrer 1985, Ferrer 1987]; GMP [Ferrer 1985, Ferrer 1987]; UMP [Ferrer 1985, Ferrer 1987]; adenosine [Ferrer 1987]; cAMP [Ferrer 1987]; D-ribose 5-phosphate [Ferrer 1987]; IDP [Ferrer 1987]; IMP [Ferrer 1987]; 5-amino-4-imidazolecarboxamide ribotide [Henin 1996]; 5'-AMP (regulated by allosteric activation) [Hawley 1995]; activated by phosphorylation by upstream protein kinases AMPKK and CaMKIK [Hawley 1995]; 5-amino-4-imidazolecarboxamide ribonucleoside [Musi 2001, Woods 2003]; adiponectin [Woods 2003]; leptin [Woods 2003]; metformin (antidiabetic drug) [Woods 2003]; AMPK can also be activated by hyperosmotic stress [Woods 2003]; rosiglitazone (antidiabetic drug) [Woods 2003]; 5-aminoimidazole-4-carboxamide riboside (stimulation of activating AMPK phosphorylation at Thr172) [Samari 2005]; calyculin A (stimulation of activating AMPK phosphorylation at Thr172, independent of narigin) [Samari 2005]; cantharidin (stimulation of activating AMPK phosphorylation at Thr172, independent of narigin) [Samari 2005]; microcystin-LR (stimulation of activating AMPK phosphorylation at Thr172) [Samari 2005]; stimulation by protein phosphatase-inhibitory toxins [Samari 2005]; okadaic acid (stimulation of activating AMPK phosphorylation at Thr172, activation is antagonized by naringin) [Samari 2005]; tautomycin (stimulation of activating AMPK phosphorylation at Thr172, independent of narigin) [Samari 2005]; 5-aminoimidazole-4-carboxamide-1-beta-D-ribonucleoside (i.e. AICAR, activates the phosphorylation of peptide QKFQRELSTKWVLN 4fold, kinetics, overview) [Mukhtar 2008]
Activators (+) in Rattus norvegicus: AMP [Mukhtar 2008, Borger 2008, Garcia-Villafranca 2008, Kim 2008, Gybina 2008, McCrimmon 2008, Robertson 2008, Christ-Crain 2008, Summermatter 2008, Ronnett 2008, Riek 2008, Iseli 2008, Vadasz 2008]; metformin [Mukhtar 2008, Hardie 2008]; 5-aminoimidazole-4-carboxamide ribonucleoside (i.e. AICAR) [Garcia-Villafranca 2008]; anti-obesity effects of Juniperus chinensis extract are associated with increased AMP-activated protein kinase expression and phosphorylation in the visceral adipose tissue, overview [Kim 2008]; phosphorylation of AMPK at Thr172 of the alpha-subunit activates the enzyme, copper deficiency results in AMP-activated protein kinase activation and acetyl-CoA carboxylase phosphorylation in rat cerebellum, overview [Gybina 2008]; 5'-AMP (the gamma subunit of AMPK contains adenine nucleotide binding sites that facilitate the direct interaction of AMP with the AMPK heterotrimer. AMP regulates the activity of AMPK via the inhibition of AMPK dephosphorylation by protein phosphatases) [Witczak 2008]; 5-aminoimidazole-4-carboxamide 1-beta-D-ribofuranoside (i.e. AICAR, the pharmacological compound transported into cells by the adenosine transporter, and then metabolized by the enzyme adenosine kinase into 5-aminoimidazole-4-carboxamide 1-b-D-ribofuranosyl monophosphate, ZMP, an AMP analogue, which then functions like endogenous AMP by binding to the Bateman domains of AMPK and promoting allosteric activation of the kinase, AICAR does not alter endogenous levels of AMP or ATP, ZMP might prevent the dephosphorylation of AMPK by inhibition of AMP-sensitive phosphatase) [Witczak 2008]; A-769662 (activates the liver enzyme, binds to the enzyme, acts allosterically) [Witczak 2008]; Ca2+/calmodulin-dependent protein kinase kinase (i.e. CaMKKalpha/beta, increases AMPK activity regulating AMPK in a Ca2+/calmodulin-dependent, AMP-independent manner, overview) [Witczak 2008]; dinitrophenol (a cellular metabolic poison that activates AMPK in numerous cell types, including skeletal muscle, mechanism, overview) [Witczak 2008]; interleukin-6 (activates AMPK in skeletal muscle by increasing the phosphorylation of Thr172 of AMPK) [Witczak 2008]; metformin (i.e. N,N-dimethylimidodicarbonimidic diamide, one of the most commonly prescribed drugs for the treatment of type 2 diabetes, increases the activity of AMPK in skeletal muscle, mechanism, loss of TAK1 protein prevents the metformin-induced activation of AMPK, overview) [Witczak 2008]

References:
[Ingebritsen 1981] Ingebritsen, T.S.; Parker, R.A.; Gibson, D.M. Regulation of liver hydroxymethylglutaryl-CoA reductase by a bicyclic phosphorylation system (1981), J. Biol. Chem., 256, 1138-1144.
[Carling 1991] Carling, D.; Clarke, P.R.; Hardie, D.G. Adenosine monophosphate-activated protein kinase: hydroxymethylglutaryl-CoA reductase kinase (1991), Methods Enzymol., 200, 362-371.
[Stapleton 1996] Stapleton, D.; Mitchelhill, K.I.; Gao, G.; Widmer, J.; Michell, B.J.; Teh, T.; House, C.M.; Fernandez, C.S.; Cox, T.; Witters, L.A.; Kemp, B.E. Mammalian AMP-activated protein kinase subfamily (1996), J. Biol. Chem., 271, 611-614.
[Beg 1978] Beg, Z.H.; Stonik, J.A.; Brewer, H.B. 3-Hydroxy-3-methylglutaryl coenzyme A reductase: regulation of enzymatic activity by phosphorylation and dephosphorylation (1978), Proc. Natl. Acad. Sci. USA, 75, 3678-3682.
[Ingebritsen 1978] Ingebritsen, T.S.; Lee, H.S.; Parker, R.A.; Gibson, D.M. Reversible modulation of the activities of both liver microsomal hydroxymethylglutaryl coenzyme A reductase and its inactivating enzyme. Evidence for regulation by phosphorylation-dephosphorylation (1978), Biochem. Biophys. Res. Commun., 81, 1268-1277.
[Beg 1982] Beg, Z.H.; Stonik, J.A. Reversible inactivation of 3-hydroxy-3-methylglutaryl coenzyme A reductase: reductase kinase and mevalonate kinase are separate enzymes (1982), Biochem. Biophys. Res. Commun., 108, 559-566.
[Ferrer 1984] Ferrer, A.; Hegardt, F.G. Phosphorylation of 3-hydroxy-3-methylglutaryl coenzyme A reductase by microsomal 3-hydroxy-3-methylglutaryl coenzyme A reductase kinase (1984), Arch. Biochem. Biophys., 230, 227-237.
[Harwood 1984] Harwood, H.J.; Brandt, K.G.; Rodwell, V.W. Allosteric activation of rat liver cytosolic 3-hydroxy-3-methylglutaryl coenzyme A reductase kinase by nucleoside diphosphates (1984), J. Biol. Chem., 259, 2810-2815.
[Ferrer 1985] Ferrer, A.; Caelles, C.; Massot, N.; Hegardt, F.G. Activation of rat liver cytosolic 3-hydroxy-3-methylglutaryl coenzyme A reductase kinase by adenosine 5-monophosphate (1985), Biochem. Biophys. Res. Commun., 132, 497-504.
[Beg 1987] Beg, Z.H.; Stonik, J.A.; Brewer, H.B. Phosphorylation and modulation of the enzymic activity of native and protease-cleaved purified hepatic 3-hydroxy-3-methylglutaryl-coenzyme A reductase by a calcium/calmodulin-dependent protein kinase (1987), J. Biol. Chem., 262, 13228-13240.
[Ferrer 1987] Ferrer, A.; Caelles, C.; Massot, N.; Hegardt, F.G. Allosteric activation of rat liver microsomal [hydroxymethylglutaryl-CoA reductase (NADPH)]kinase by nucleoside phosphates (1987), Biol. Chem. Hoppe-Seyler, 368, 249-257.
[Weekes 1993] Weekes, J.; Ball, K.L.; Caudwell, F.B.; Hardie, D.G. Specificity determinants for the AMP-activated protein kinase and its plant homologue analysed using synthetic peptides (1993), FEBS Lett., 334, 335-339.
[Omkumar 1994] Omkumar, R.V.; Darnay, B.G.; Rodwell, V.W. Modulation of syrian hamster 3-hydroxy-3-methylglutaryl-CoA reductase activity by phosphorylation. Role of serine 871 [published erratum appears in J Biol Chem 1994 Jun 10;269(23):16518] (1994), J. Biol. Chem., 269, 6810-6814.
[Henin 1996] Henin, N.; Vincent, M.F.; Van den Berghe, G. Stimulation of rat liver AMP-activated protein kinase by AMP analogues (1996), Biochim. Biophys. Acta, 1290, 197-203.
[Park 2002] Park, H.; Kaushik, V.K.; Constant, S.; Prentki, M.; Przybytkowski, E.; Ruderman, N.B.; Saha, A.K. Coordinate regulation of malonyl-CoA decarboxylase, sn-glycerol-3-phosphate acyltransferase, and acetyl-CoA carboxylase by AMP-activated protein kinase in rat tissues in response to exercise (2002), J. Biol. Chem., 277, 32571-32577.
[Beg 1979] Beg, Z.H.; Stonik, J.A.; Brewer, B. Characterization and regulation of reductase kinase, a protein kinase that modulates the enzymic activity of 3-hydroxy-3-methylglutaryl-coenzyme A reductase (1979), Proc. Natl. Acad. Sci. USA, 76, 4375-4379.
[Weekes 1994] Weekes, J.; Hawley, S.A.; Corton, J.; Shugar, D.; Hardie, D.G. Activation of rat liver AMP-activated protein kinase by kinase kinase in a purified, reconstituted system. Effects of AMP and AMP analogues (1994), Eur. J. Biochem., 219, 751-757.
[Beg 1984a] Beg, Z.H.; Stonik, J.A.; Brewer, B. In vivo modulation of rat liver 3-hydroxy-3-methylglutaryl-coenzyme A reductase, reductase kinase, and reductase kinase kinase by mevalonolactone (1984), Proc. Natl. Acad. Sci. USA, 81, 7293-7297.
[Hawley 1995] Hawley, S.A.; Selbert, M.A.; Goldstein, E.G.; Edelman, A.M.; Carling, D.; Hardie, D.G. 5'-AMP activates the AMP-activated protein kinase cascade, and Ca2+/calmodulin activates the calmodulin-dependent protein kinase I cascade, via three independent mechanisms (1995), J. Biol. Chem., 270, 27186-27191.
[Hawley 1996] Hawley, S.A.; Davison, M.; Woods, A.; Davies, S.P.; Beri, R.K.; Carling, D.; Hardie, D.G. Characterization of the AMP-activated protein kinase kinase from rat liver and identification of threonine 172 as the major site at which it phosphorylates AMP-activated protein kinase (1996), J. Biol. Chem., 271, 27879-27887.
[Woods 1996] Woods, A.; Cheung, P.C.; Smith, F.C.; Davison, M.D.; Scott, J.; Beri, R.K.; Carling, D. Characterization of AMP-activated protein kinase beta and gamma subunits. Assembly of the heterotrimeric complex in vitro (1996), J. Biol. Chem., 271, 10282-10290.
[Crute 1998] Crute, B.E.; Seefeld, K.; Gamble, J.; Kemp, B.E.; Witters, L.A. Functional domains of the a1 catalytic subunit of the AMP-activated protein kinase (1998), J. Biol. Chem., 273, 35347-35354.
[Muoio 1999] Muoio, D.M.; Seefeld, K.; Witters, L.A.; Coleman, R.A. AMP-activated kinase reciprocally regulates triacylglycerol synthesis and fatty acid oxidation in liver and muscle: evidence that sn-glycerol-3-phosphate acyltransferase is a novel target (1999), Biochem. J., 338, 783-791.
[Stein 2000] Stein, S.C.; Woods, A.; Jones, N.A.; Davison, M.D.; Carling, D. The regulation of AMP-activated protein kinase by phosphorylation (2000), Biochem. J., 345, 437-443.
[Musi 2001] Musi, N.; Hayashi, T.; Fujii, N.; Hirshman, M.F.; Witters, L.A.; Goodyear, L.J. AMP-activated protein kinase activity and glucose uptake in rat skeletal muscle (2001), Am. J. Physiol., 280, E677-684.
[Woods 2003] Woods, A.; Vertommen, D.; Neumann, D.; Tuerk, R.; Bayliss, J.; Schlattner, U.; Wallimann, T.; Carling, D.; Rider, M.H. Identification of phosphorylation sites in AMP-activated protein kinase (AMPK) for upstream AMPK kinases and study of their roles by site-directed mutagenesis (2003), J. Biol. Chem., 278, 28434-28442.
[Samari 2005] Samari, H.R.; Moeller, M.T.N.; Holden, L.; Asmyhr, T.; Seglen, P.O. Stimulation of hepatocytic AMP-activated protein kinase by okadaic acid and other autophygy-suppressive toxins (2005), Biochem. J., 386, 237-244.
[Crawford 2005] Crawford, R.M.; Treharne, K.J.; Best, O.G.; Muimo, R.; Riemen, C.E.; Mehta, A A novel physical and functional association between nucleoside diphosphate kinase A and AMP-activated protein kinase alpha1 in liver and lung (2005), Biochem. J., 392, 201-209.
[Daval 2005] Daval, M.; Diot-Dupuy F.; Bazin, R.; Hainault, I.; Viollet, B.; Vaulont, S.; Hajduch, E.; Ferr้, P.; Foufelle, F. Anti-lipolytic action of AMP-activated protein kinase in rodent adipocytes (2005), J. Biol. Chem., 280, 25250-25257.
[Mukhtar 2008] Mukhtar, M.H.; Payne, V.A.; Arden, C.; Harbottle, A.; Khan, S.; Lange, A.J.; Agius, L. Inhibition of glucokinase translocation by AMP-activated protein kinase is associated with phosphorylation of both GKRP and 6-phosphofructo-2-kinase/fructose-2,6-bisphosphatase (2008), Am. J. Physiol. Regul. Integr. Comp. Physiol., 294, R766-R774.
[Borger 2008] Borger, D.R.; Gavrilescu, L.C.; Bucur, M.C.; Ivan, M.; Decaprio, J.A. AMP-activated protein kinase is essential for survival in chronic hypoxia (2008), Biochem. Biophys. Res. Commun., 370, 230-234.
[Garcia-Villafranca 2008] Garcia-Villafranca, J.; Guillen, A.; Castro, J. Ethanol consumption impairs regulation of fatty acid metabolism by decreasing the activity of AMP-activated protein kinase in rat liver (2008), Biochimie, 90, 460-466.
[Kim 2008] Kim, S.J.; Jung, J.Y.; Kim, H.W.; Park, T. Anti-obesity effects of Juniperus chinensis extract are associated with increased AMP-activated protein kinase expression and phosphorylation in the visceral adipose tissue of rats (2008), Biol. Pharm. Bull., 31, 1415-1421.
[Gybina 2008] Gybina, A.A.; Prohaska, J.R. Copper deficiency results in AMP-activated protein kinase activation and acetyl-CoA carboxylase phosphorylation in rat cerebellum (2008), Brain Res., 1204, 69-76.
[Witczak 2008] Witczak, C.A.; Sharoff, C.G.; Goodyear, L.J. AMP-activated protein kinase in skeletal muscle: from structure and localization to its role as a master regulator of cellular metabolism (2008), Cell. Mol. Life Sci., 65, 3737-3755.
[McCrimmon 2008] McCrimmon, R.J.; Shaw, M.; Fan, X.; Cheng, H.; Ding, Y.; Vella, M.C.; Zhou, L.; McNay, E.C.; Sherwin, R.S. Key role for AMP-activated protein kinase in the ventromedial hypothalamus in regulating counterregulatory hormone responses to acute hypoglycemia (2008), Diabetes, 57, 444-450.
[Robertson 2008] Robertson, T.P.; Mustard, K.J.; Lewis, T.H.; Clark, J.H.; Wyatt, C.N.; Blanco, E.A.; Peers, C.; Hardie, D.G.; Evans, A.M. AMP-activated protein kinase and hypoxic pulmonary vasoconstriction (2008), Eur. J. Pharmacol., 595, 39-43.
[Christ-Crain 2008] Christ-Crain, M.; Kola, B.; Lolli, F.; Fekete, C.; Seboek, D.; Wittmann, G.; Feltrin, D.; Igreja, S.C.; Ajodha, S.; Harvey-White, J.; Kunos, G.; Mueller, B.; Pralong, F.; Aubert, G.; Arnaldi, G.; Giacchetti, G.; Boscaro, M.; Grossman, A.B.; Korbonits, M. AMP-activated protein kinase mediates glucocorticoid-induced metabolic changes: a novel mechanism in Cushings syndrome (2008), FASEB J., 22, 1672-1683.
[Summermatter 2008] Summermatter, S.; Mainieri, D.; Russell, A.P.; Seydoux, J.; Montani, J.P.; Buchala, A.; Solinas, G.; Dulloo, A.G. Thrifty metabolism that favors fat storage after caloric restriction: a role for skeletal muscle phosphatidylinositol-3-kinase activity and AMP-activated protein kinase (2008), FASEB J., 22, 774-785.
[Hardie 2008] Hardie, D.G. Role of AMP-activated protein kinase in the metabolic syndrome and in heart disease (2008), FEBS Lett., 582, 81-89.
[Ronnett 2008] Ronnett, G.V.; Aja, S. AMP-activated protein kinase in the brain (2008), Int. J. Obes., 32, S42-S48.
[Riek 2008] Riek, U.; Scholz, R.; Konarev, P.; Rufer, A.; Suter, M.; Nazabal, A.; Ringler, P.; Chami, M.; Mueller, S.A.; Neumann, D.; Forstner, M.; Hennig, M.; Zenobi, R.; Engel, A.; Svergun, D.; Schlattner, U.; Wallimann, T. Structural properties of AMP-activated protein kinase: dimerization, molecular shape, and changes upon ligand binding (2008), J. Biol. Chem., 283, 18331-18343.
[Iseli 2008] Iseli, T.J.; Oakhill, J.S.; Bailey, M.F.; Wee, S.; Walter, M.; van Denderen, B.J.; Castelli, L.A.; Katsis, F.; Witters, L.A.; Stapleton, D.; Macaulay, S.L.; Michell, B.J.; Kemp, B.E. AMP-activated protein kinase subunit interactions: beta1:gamma1 association requires beta1 Thr-263 and Tyr-267 (2008), J. Biol. Chem., 283, 4799-4807.
[Vadasz 2008] Vadasz, I.; Dada, L.A.; Briva, A.; Trejo, H.E.; Welch, L.C.; Chen, J.; Toth, P.T.; Lecuona, E.; Witters, L.A.; Schumacker, P.T.; Chandel, N.S.; Seeger, W.; Sznajder, J.I. AMP-activated protein kinase regulates CO2-induced alveolar epithelial dysfunction in rats and human cells by promoting Na,K-ATPase endocytosis (2008), J. Clin. Invest., 118, 752-762.
[Hegarty 2009] Hegarty, B.D.; Turner, N.; Cooney, G.J.; Kraegen, E.W. Insulin resistance and fuel homeostasis: the role of AMP-activated protein kinase (2009), Acta Physiol. (Oxf.), 196, 129-145.
[Oakhill 2009] Oakhill, J.S.; Scott, J.W.; Kemp, B.E. Structure and function of AMP-activated protein kinase (2009), Acta Physiol. (Oxf.), 196, 3-14.
[McBride 2009] McBride, A.; Hardie, D.G. AMP-activated protein kinase--a sensor of glycogen as well as AMP and ATP? (2009), Acta Physiol. (Oxf.), 196, 99-113.
[Zou 2008] Zou, M.H.; Wu, Y. AMP-activated protein kinase activation as a strategy for protecting vascular endothelial function (2008), Clin. Exp. Pharmacol. Physiol., 35, 535-545.
[Li 2010] Li, C.; Keaney, J.F. AMP-activated protein kinase: a stress-responsive kinase with implications for cardiovascular disease (2010), Curr. Opin. Pharmacol., 10, 111-115.
[Kelly 2009] Kelly, M.; Gauthier, M.S.; Saha, A.K.; Ruderman, N.B. Activation of AMP-activated protein kinase by interleukin-6 in rat skeletal muscle: association with changes in cAMP, energy state, and endogenous fuel mobilization (2009), Diabetes, 58, 1953-1960.
[Chan 2008] Chan, A.Y.; Dolinsky, V.W.; Soltys, C.L.; Viollet, B.; Baksh, S.; Light, P.E.; Dyck, J.R. Resveratrol inhibits cardiac hypertrophy via AMP-activated protein kinase and Akt (2008), J. Biol. Chem., 283, 24194-24201.
[Meares 2010] Meares, G.P.; Hughes, K.J.; Jaimes, K.F.; Salvatori, A.S.; Rhodes, C.J.; Corbett, J.A. AMP-activated protein kinase attenuates nitric oxide-induced beta-cell death (2010), J. Biol. Chem., 285, 3191-3200.
[Bendayan 2009] Bendayan, M.; Londono, I.; Kemp, B.E.; Hardie, G.D.; Ruderman, N.; Prentki, M. Association of AMP-activated protein kinase subunits with glycogen particles as revealed in situ by immunoelectron microscopy (2009), J. Histochem. Cytochem., 57, 963-971.
[Kola 2008] Kola, B. Role of AMP-activated protein kinase in the control of appetite (2008), J. Neuroendocrinol., 20, 942-951.
[Chen 2009] Chen, L.; Jiao, Z.H.; Zheng, L.S.; Zhang, Y.Y.; Xie, S.T.; Wang, Z.X.; Wu, J.W. Structural insight into the autoinhibition mechanism of AMP-activated protein kinase (2009), Nature, 459, 1146-1149.
[Spasic 2009] Spasic, M.R.; Callaerts, P.; Norga, K.K. AMP-activated protein kinase (AMPK) molecular crossroad for metabolic control and survival of neurons (2009), Neuroscientist, 15, 309-316.
[Mobbs 2015] Mobbs, J.I.; Koay, A.; Di Paolo, A.; Bieri, M.; Petrie, E.J.; Gorman, M.A.; Doughty, L.; Parker, M.W.; Stapleton, D.I.; Griffin, M.D.; Gooley, P.R. Determinants of oligosaccharide specificity of the carbohydrate-binding modules of AMP-activated protein kinase (2015), Biochem. J., 468, 245-257.
[Gao 2019] Gao, F.; Qian, Y.J.; Chen, F.H.; Zhu, H.B. Comparative analysis of stimulation and binding characteristics of adenosine analogs to AMP-activated protein kinase (2019), J. Asian Nat. Prod. Res., 21, 916-927 .
[Moral-Sanz 2016] Moral-Sanz, J.; Mahmoud, A.; Ross, F.; Eldstrom, J.; Fedida, D.; Hardie, D.; Evans, A. AMP-activated protein kinase inhibits Kv1.5 channel currents of pulmonary arterial myocytes in response to hypoxia and inhibition of mitochondrial oxidative phosphorylation (2016), J. Physiol., 594, 4901-4915 .
[Hermann 2018] Hermann, R.; Mestre Cordero, V.; Fernandez Pazos, M.; Reznik, F.; Velez, D.; Savino, E.; Marina Prendes, M.; Varela, A. Differential effects of AMP-activated protein kinase in isolated rat atria subjected to simulated ischemia-reperfusion depending on the energetic substrates available (2018), Pflugers Arch., 470, 367-383 .